RHEA:79939: a ganglioside GD1b (d18:1(4E)) + acetyl-CoA = a ganglioside Ac-O-7-GD1b(d18:1(4E)) + CoA

Left side:
- a ganglioside GD1b (d18:1(4E)) [β-Gal-(1→3)-β-GalNAc-(1→4)-[α-Neu5Ac-(2→8)-α-Neu5Ac-(2→3)]-β-Gal-(1→4)-β-Glc-(1↔1')-Cer(2−)]: CHEBI:87785; formula C67H111N4O39R, charge -2; SMILES *C(=O)N[C@@H](CO[C@@H]1O[C@H](CO)[C@@H](O[C@@H]2O[C@H](CO)[C@H](O[C@@H]3O[C@H](CO)[C@H](O)[C@H](O[C@@H]4O[C@H](CO)[C@H](O)[C@H](O)[C@H]4O)[C@H]3NC(C)=O)[C@H](O[C@]3(C(=O)[O-])C[C@H](O)[C@@H](NC(C)=O)[C@H]([C@H](O)[C@@H](CO)O[C@]4(C(=O)[O-])C[C@H](O)[C@@H](NC(C)=O)[C@H]([C@H](O)[C@H](O)CO)O4)O3)[C@H]2O)[C@H](O)[C@H]1O)[C@H](O)/C=C/CCCCCCCCCCCCC
- acetyl-CoA [acetyl-CoA(4−)]: CHEBI:57288; formula C23H34N7O17P3S, charge -4; SMILES CC(=O)SCCNC(=O)CCNC(=O)[C@H](O)C(C)(C)COP(=O)([O-])OP(=O)([O-])OC[C@H]1O[C@@H](n2cnc3c(N)ncnc32)[C@H](O)[C@@H]1OP(=O)([O-])[O-]
Right side:
- a ganglioside Ac-O-7-GD1b(d18:1(4E)) [β-D-galactosyl-(1→3)-N-acetyl-β-D-galactosaminyl-(1→4)-[N-acetyl-7-O-acetylneuraminosyl-(2→8)-α-N-acetylneuraminosyl-(2→3)]-β-D-galactosyl-(1→4)-β-D-glucosyl-(1↔1')-ceramide(d18:1(4E))(2−)]: CHEBI:231265; formula C69H113N4O40R, charge -2; SMILES *C(=O)N[C@@H](CO[C@@H]1O[C@H](CO)[C@@H](O[C@@H]2O[C@H](CO)[C@H](O[C@@H]3O[C@H](CO)[C@H](O)[C@H](O[C@@H]4O[C@H](CO)[C@H](O)[C@H](O)[C@H]4O)[C@H]3NC(C)=O)[C@H](O[C@]3(C(=O)[O-])C[C@H](O)[C@@H](NC(C)=O)[C@H]([C@H](O)[C@@H](CO)O[C@]4(C(=O)[O-])C[C@H](O)[C@@H](NC(C)=O)[C@H]([C@H](OC(C)=O)[C@H](O)CO)O4)O3)[C@H]2O)[C@H](O)[C@H]1O)[C@H](O)/C=C/CCCCCCCCCCCCC
- CoA [coenzyme A(4−)]: CHEBI:57287; formula C21H32N7O16P3S, charge -4; SMILES CC(C)(COP(=O)([O-])OP(=O)([O-])OC[C@H]1O[C@@H](n2cnc3c(N)ncnc32)[C@H](O)[C@@H]1OP(=O)([O-])[O-])[C@@H](O)C(=O)NCCC(=O)NCCS
Reaction SMILES (left to right): *C(=O)N[C@@H](CO[C@@H]1O[C@H](CO)[C@@H](O[C@@H]2O[C@H](CO)[C@H](O[C@@H]3O[C@H](CO)[C@H](O)[C@H](O[C@@H]4O[C@H](CO)[C@H](O)[C@H](O)[C@H]4O)[C@H]3NC(C)=O)[C@H](O[C@]3(C(=O)[O-])C[C@H](O)[C@@H](NC(C)=O)[C@]([H])([C@H](O)[C@@H](CO)O[C@]4(C(=O)[O-])C[C@H](O)[C@@H](NC(C)=O)[C@]([H])([C@H](O)[C@H](O)CO)O4)O3)[C@H]2O)[C@H](O)[C@H]1O)[C@H](O)/C=C/CCCCCCCCCCCCC.CC(=O)SCCNC(=O)CCNC(=O)[C@H](O)C(C)(C)COP(=O)([O-])OP(=O)([O-])OC[C@H]1O[C@@H](N2C=NC3=C2N=CN=C3N)[C@H](O)[C@@H]1OP(=O)([O-])[O-]>>*C(=O)N[C@@H](CO[C@@H]1O[C@H](CO)[C@@H](O[C@@H]2O[C@H](CO)[C@H](O[C@@H]3O[C@H](CO)[C@H](O)[C@H](O[C@@H]4O[C@H](CO)[C@H](O)[C@H](O)[C@H]4O)[C@H]3NC(C)=O)[C@H](O[C@]3(C(=O)[O-])C[C@H](O)[C@@H](NC(C)=O)[C@]([H])([C@H](O)[C@@H](CO)O[C@]4(C(=O)[O-])C[C@H](O)[C@@H](NC(C)=O)[C@]([H])([C@H](OC(C)=O)[C@H](O)CO)O4)O3)[C@H]2O)[C@H](O)[C@H]1O)[C@H](O)/C=C/CCCCCCCCCCCCC.CC(C)(COP(=O)([O-])OP(=O)([O-])OC[C@H]1O[C@@H](N2C=NC3=C2N=CN=C3N)[C@H](O)[C@@H]1OP(=O)([O-])[O-])[C@@H](O)C(=O)NCCC(=O)NCCS
Status: preliminary, chemically balanced.
Specific form of: a ganglioside GD1b + acetyl-CoA = a ganglioside Ac-O-7-GD1b + CoA (RHEA:79811)

Literature: PMID:23226505
